Arachidonic acid metabolism in Yarrowia lipolytica CLIB122
Subsystem of OptFlux repository model iYali4, a genome-scale metabolic model of Yarrowia lipolytica CLIB122. It holds 6 reactions and 1 gene.

- H2O_H2O + leukotriene A4_C20H30O3 <-> (5S,6S)-di-HETE_C20H32O4 in the cytoplasm. leukotriene A4 hydrolase, encoded by YALI0F00396g.
- H2O_H2O + leukotriene A4_C20H30O3 <-> (5S,6S)-di-HETE_C20H32O4 in the nucleus. leukotriene A4 hydrolase, encoded by YALI0F00396g.
- H2O_H2O + leukotriene A4_C20H30O3 <-> Delta(6)-trans,Delta(8)-cis-leukotriene B4_C20H32O4 in the cytoplasm. leukotriene A4 hydrolase, encoded by YALI0F00396g.
- H2O_H2O + leukotriene A4_C20H30O3 <-> Delta(6)-trans,Delta(8)-cis-leukotriene B4_C20H32O4 in the nucleus. leukotriene A4 hydrolase, encoded by YALI0F00396g.
- H2O_H2O + leukotriene A4_C20H30O3 <-> leukotriene B4_C20H32O4 in the cytoplasm. leukotriene A4 hydrolase (EC 3.3.2.6), encoded by YALI0F00396g.
- H2O_H2O + leukotriene A4_C20H30O3 <-> leukotriene B4_C20H32O4 in the nucleus. leukotriene A4 hydrolase (EC 3.3.2.6), encoded by YALI0F00396g.